Reaction: 17alpha,21-dihydroxypregnenolone (MNXM3796) + [Oxidized NADPH---hemoprotein reductase] (MNXM729103) + H2O (WATER) = [Reduced NADPH---hemoprotein reductase] (MNXM728239) + 17alpha-hydroxypregnenolone (MNXM730460) + O2 (MNXM735438)
Not balanced or not checked.
Compounds:
- 17alpha,21-dihydroxypregnenolone (MNXM3796; chebi:27832), C21H32O4, charge 0, SMILES C[C@]12CC[C@H](O)CC1=CC[C@@H]1[C@@H]2CC[C@@]2(C)[C@H]1CC[C@]2(O)C(=O)CO
- [Oxidized NADPH---hemoprotein reductase] (MNXM729103; keggC:C03161)
- H2O (WATER; mnx:WATER), H2O, charge 0, SMILES [H]O[H]
- [Reduced NADPH---hemoprotein reductase] (MNXM728239; keggC:C03024)
- 17alpha-hydroxypregnenolone (MNXM730460; chebi:28750), C21H32O3, charge 0, SMILES CC(=O)[C@@]1(O)CC[C@H]2[C@@H]3CC=C4C[C@@H](O)CC[C@]4(C)[C@H]3CC[C@@]21C
- O2 (MNXM735438; chebi:15379), O2, charge 0, SMILES O=O

The same reaction in each source database:
- KEGG: 17alpha-Hydroxypregnenolone + [Reduced NADPH---hemoprotein reductase] + Oxygen <=> 17alpha,21-Dihydroxypregnenolone + [Oxidized NADPH---hemoprotein reductase] + H2O

Names: 17alpha-hydroxypregnenolone,NADPH-hemoprotein reductase:oxygen oxidoreductase (21-hydroxylating); steroid 21-monooxygenase
EC numbers: 1.14.14.16 (steroid 21-monooxygenase)
Source identifiers: KEGG R04675
MetaNetX MNXR148896
